Compound: Rhizocticin D
KEGG compound C17961

Properties
  Formula: C17H33N6O7P
  Exact mass: 464.2148
  Mol weight: 464.45

Reactions
  Phosphonoacetaldehyde <=> Rhizocticin D (R08886)

Pathways
  Phosphonate and phosphinate metabolism (map00440)

Cross-references
  PubChem: 96024181
  ChEBI: 81413
  J-GLOBAL: J2.705.050F
